an 1-acyl-2-arachidonoyl-sn-glycerol (cpd43555) in ModelSEED biochemistry

formula C24H37O5R, charge 0; SMILES *C(=O)OC[C@H](CO)OC(=O)CCC/C=C\C/C=C\C/C=C\C/C=C\CCCCC

Synonyms: a 2-arachidonoyl-DAG

MetaCyc 1-Acyl-2-Arachidonoyl-Glycerols

Formed in:
- H2O + a 1-acyl-2-arachidonoyl-sn-glycero-3-phospho-D-myo-inositol 4,5-bisphosphate <=> H+ + Ins(1,4,5)P3 + an 1-acyl-2-arachidonoyl-sn-glycerol (rxn57060)
- H2O + 1-acyl-2-(5Z,8Z,11Z,14Z-eicosatetraenoyl)-sn-glycero-3-phosphocholine <=> H+ + Phosphocholine + an 1-acyl-2-arachidonoyl-sn-glycerol (rxn57438)
- H2O + a 1-acyl-2-(5Z,8Z,11Z,14Z)-eicosatetraenoyl-sn-glycero-3-phosphate <=> Phosphate + an 1-acyl-2-arachidonoyl-sn-glycerol (rxn59230)
Consumed in:
- H2O + an 1-acyl-2-arachidonoyl-sn-glycerol <=> 2-Arachidonoylglycerol + Fatty-Acids (rxn60010)
- CDPcholine + an 1-acyl-2-arachidonoyl-sn-glycerol <=> CMP + H+ + 1-acyl-2-(5Z,8Z,11Z,14Z-eicosatetraenoyl)-sn-glycero-3-phosphocholine (rxn60317)